malonate degradation II (biotin-dependent)

6 reactions in ModelSEED biochemistry, ordered through shared intermediates.

1. acetyl-S-ACP:malonate ACP-SH transferase (rxn25792): Malonate + Malonate-Decarboxylases-Acetyl-Form <=> Acetate + Malonate-Decarboxylases-Malonyl-Form. EC 2.3.1.187
2. malonyl-S-acyl-carrier protein:biotin-protein carboxyltransferase (rxn25830): Biotinylated-MadF-Proteins + Malonate-Decarboxylases-Malonyl-Form <=> Carboxylated-Biotinylated-MadF-Proteins + Malonate-Decarboxylases-Acetyl-Form. EC 2.1.3.10
3. carboxybiotinyl-[protein] carboxy-lyase (rxn25832): H+ [inside] + Na+ [inside] + Carboxylated-Biotinylated-MadF-Proteins [inside] <=> CO2 [inside] + Na+ [outside] + Biotinylated-MadF-Proteins [inside]. EC 4.3.99.2, 7.2.4.1
4. unnamed reaction (rxn47536): Biotinylated-MadF-Proteins + Malonate-Decarboxylases-Malonyl-Form <=> Malonate-Decarboxylases-Acetyl-Form. EC 2.1.3.10
5. [acyl-carrier protein]:acetate ligase (rxn25831): ATP + Acetate + Malonate-Decarboxylases-Thiol-Form <=> PPi + AMP + Malonate-Decarboxylases-Acetyl-Form. EC 6.2.1.35
6. unnamed reaction (rxn45773): ATP + Acetate + Holo-malonate-decarboxylases <=> PPi + AMP + Malonate-Decarboxylases-Acetyl-Form. EC 6.2.1.35

Classes: Malonate Degradation; Carboxylate Degradation; Degradation/Utilization/Assimilation